# Ticlopidine (INN)
KEGG drug D08594

Properties:
Formula: C14H14ClNS
Exact mass: 263.0535
Mol weight: 263.79

Efficacy:
Anticoagulant, Platelet aggregation inhibitor, Purinergic receptor P2Y12 antagonist

Targets:
P2RY12

Pathways of the targets:
Platelet activation (hsa04611)

Interactions:
CYP inhibition: CYP2C19, CYP1A2, CYP2B6, CYP2D6

Class:
Blood modifier agent
DG01950  Antithrombotic agent
DG01712  Antiplatelet agent
DG01808  Thienopyridine
DG01809  P2Y12 receptor antagonist
DG01808  Thienopyridine
Metabolizing enzyme inhibitor
DG01634  CYP1A2 inhibitor
DG02892  CYP2B6 inhibitor
DG01933  CYP2C19 inhibitor
DG01645  CYP2D6 inhibitor

Classification:
Anatomical Therapeutic Chemical (ATC) classification > B BLOOD AND BLOOD FORMING ORGANS > B01 ANTITHROMBOTIC AGENTS > B01A ANTITHROMBOTIC AGENTS > B01AC Platelet aggregation inhibitors excl. heparin > B01AC05 Ticlopidine
Drug groups > Blood modifier agent > DG01950  Antithrombotic agent > DG01712  Antiplatelet agent > DG01808  Thienopyridine > DG00156  Ticlopidine
Drug groups > Blood modifier agent > DG01809  P2Y12 receptor antagonist > DG01808  Thienopyridine > DG00156  Ticlopidine
Drug groups > Metabolizing enzyme inhibitor > DG01634  CYP1A2 inhibitor > DG00156  Ticlopidine
Drug groups > Metabolizing enzyme inhibitor > DG02892  CYP2B6 inhibitor > DG00156  Ticlopidine
Drug groups > Metabolizing enzyme inhibitor > DG01933  CYP2C19 inhibitor > DG00156  Ticlopidine
Drug groups > Metabolizing enzyme inhibitor > DG01645  CYP2D6 inhibitor > DG00156  Ticlopidine
Target-based classification of drugs > G Protein-coupled receptors > Rhodopsin family > Purine / pyrimidine > P2RY12
Drug metabolizing enzymes and transporters [br08309.html] > Drug metabolizing enzymes

Comment:
Thienopyridine derivative
Same as: C07140
ATC code: B01AC05
Chemical structure group: DG00156
Product (DG00156): D01028<JP>

Cross-references:
CAS: 55142-85-3
PubChem: 96025278
ChEBI: 9588
PDB-CCD: TIC[PDBj]
LigandBox: D08594
J-GLOBAL: J11.390E
